Type: protein
Organism: Homo sapiens

Targets:
1. [this protein] up-regulates the activity of SLC4A4 by binding. PMID 21317537
2. [this protein] down-regulates the activity of PAPOLA by binding. PMID 19224921
3. [this protein] down-regulates the activity of PAPOLB by binding. PMID 19224921
4. [this protein] up-regulates the activity of PP1 (protein family) by relocalization. PMID 21317537

Regulator: AHCYL1
Identifier: O43865
Protein name: S-adenosylhomocysteine hydrolase-like protein 1